Ozone (part 12 of 32)
Mus musculus, Comparative Toxicogenomics Database, MeSH D010126

- [Air Pollutants results in increased abundance of [Ozone co-treated with Soot]] which results in decreased expression of GIMAP3 mRNA (PMID 34911549)
- [Air Pollutants results in increased abundance of Ozone] which results in decreased expression of GIMAP3 mRNA (PMID 34911549)
- [Air Pollutants results in increased abundance of [Ozone co-treated with Soot]] which results in decreased expression of GIMAP4 mRNA (PMID 34911549)
- [Air Pollutants results in increased abundance of [Ozone co-treated with Soot]] which results in decreased expression of GIMAP5 mRNA (PMID 34911549)
- [Air Pollutants results in increased abundance of Ozone] which results in decreased expression of GIMAP5 mRNA (PMID 34911549)
- [Air Pollutants results in increased abundance of [Ozone co-treated with Soot]] which results in decreased expression of GIMAP6 mRNA (PMID 34911549)
- [Air Pollutants results in increased abundance of Ozone] which results in decreased expression of GIMAP6 mRNA (PMID 34911549)
- [Air Pollutants results in increased abundance of [Ozone co-treated with Soot]] which results in decreased expression of GIMAP8 mRNA (PMID 34911549)
- [Air Pollutants results in increased abundance of Ozone] which results in decreased expression of GIMAP8 mRNA (PMID 34911549)
- [Air Pollutants results in increased abundance of [Ozone co-treated with Soot]] which results in decreased expression of GIMAP9 mRNA (PMID 34911549)
- [Air Pollutants results in increased abundance of [Ozone co-treated with Soot]] which results in increased expression of GINS1 mRNA (PMID 34911549)
- [Air Pollutants results in increased abundance of Ozone] which results in increased expression of GINS1 mRNA (PMID 27106289, 34911549)
- [NOTCH3 gene mutant form affects the susceptibility to Ozone] which results in increased expression of GINS1 mRNA (PMID 25658374)
- [Air Pollutants results in increased abundance of [Ozone co-treated with Soot]] which results in increased expression of GINS2 mRNA (PMID 34911549)
- [Air Pollutants results in increased abundance of Ozone] which results in increased expression of GINS2 mRNA (PMID 27106289, 34911549)
- [Air Pollutants results in increased abundance of [Ozone co-treated with Soot]] which results in increased expression of GINS3 mRNA (PMID 34911549)
- [Air Pollutants results in increased abundance of Ozone] which results in increased expression of GINS3 mRNA (PMID 34911549)
- TTPA protein affects the reaction [Ozone results in increased expression of GINS4 mRNA] (PMID 19555225)
- [Air Pollutants results in increased abundance of [Ozone co-treated with Soot]] which results in decreased expression of GIPC3 mRNA (PMID 34911549)
- [Air Pollutants results in increased abundance of [Ozone co-treated with Soot]] which results in decreased expression of GIT2 mRNA (PMID 34911549)
- [Air Pollutants results in increased abundance of [Ozone co-treated with Soot]] which results in increased expression of GJA1 mRNA (PMID 34911549)
- [Air Pollutants results in increased abundance of Ozone] which results in increased expression of GJA1 mRNA (PMID 34911549)
- [Air Pollutants results in increased abundance of [Ozone co-treated with Soot]] which results in increased expression of GJB3 mRNA (PMID 34911549)
- [Air Pollutants results in increased abundance of Ozone] which results in increased expression of GJB3 mRNA (PMID 27106289)
- [NOTCH3 gene mutant form affects the susceptibility to Ozone] which results in increased expression of GJB3 mRNA (PMID 25658374)
- [Air Pollutants results in increased abundance of [Ozone co-treated with Soot]] which results in increased expression of GJB4 mRNA (PMID 34911549)
- [Air Pollutants results in increased abundance of Ozone] which results in increased expression of GJB4 mRNA (PMID 27106289, 34911549)
- [Air Pollutants results in increased abundance of [Ozone co-treated with Soot]] which results in increased expression of GJB5 mRNA (PMID 34911549)
- [Air Pollutants results in increased abundance of [Ozone co-treated with Soot]] which results in decreased expression of GJB6 mRNA (PMID 34911549)
- [Air Pollutants results in increased abundance of [Ozone co-treated with Soot]] which results in decreased expression of GJC1 mRNA (PMID 34911549)
- [Air Pollutants results in increased abundance of [Ozone co-treated with Soot]] which results in increased expression of GK mRNA (PMID 34911549)
- [Air Pollutants results in increased abundance of Ozone] which results in increased expression of GKN2 mRNA (PMID 27106289)
- [Air Pollutants results in increased abundance of [Ozone co-treated with Soot]] which results in decreased expression of GLB1L mRNA (PMID 34911549)
- [Air Pollutants results in increased abundance of [Ozone co-treated with Soot]] which results in decreased expression of GLB1L2 mRNA (PMID 34911549)
- [Air Pollutants results in increased abundance of Ozone] which results in decreased expression of GLB1L2 mRNA (PMID 34911549)
- [Air Pollutants results in increased abundance of Ozone] which results in decreased expression of GLB1L3 mRNA (PMID 27106289)
- [Air Pollutants results in increased abundance of Ozone] which results in decreased expression of GLCCI1 mRNA (PMID 27106289, 34911549)
- [Air Pollutants results in increased abundance of [Ozone co-treated with Soot]] which results in decreased expression of GLE1 mRNA (PMID 34911549)
- [Air Pollutants results in increased abundance of Ozone] which results in decreased expression of GLE1 mRNA (PMID 34911549)
- [Air Pollutants results in increased abundance of [Ozone co-treated with Soot]] which results in increased expression of GLIPR2 mRNA (PMID 34911549)
- [Air Pollutants results in increased abundance of Ozone] which results in increased expression of GLIPR2 mRNA (PMID 34911549)
- [Air Pollutants results in increased abundance of [Ozone co-treated with Soot]] which results in decreased expression of GLP1R mRNA (PMID 34911549)
- [Air Pollutants results in increased abundance of Ozone] which results in decreased expression of GLP1R mRNA (PMID 34911549)
- [Air Pollutants results in increased abundance of [Ozone co-treated with Soot]] which results in increased expression of GLRX mRNA (PMID 34911549)
- [NOTCH3 gene mutant form affects the susceptibility to Ozone] which results in increased expression of GLRX mRNA (PMID 25658374)
- [Air Pollutants results in increased abundance of Ozone] which results in increased expression of GLRX2 mRNA (PMID 27106289)
- [Air Pollutants results in increased abundance of [Ozone co-treated with Soot]] which results in decreased expression of GLT1D1 mRNA (PMID 34911549)
- [Air Pollutants results in increased abundance of [Ozone co-treated with Soot]] which results in increased expression of GMDS mRNA (PMID 34911549)
- [Air Pollutants results in increased abundance of Ozone] which results in increased expression of GMDS mRNA (PMID 34911549)
- [Air Pollutants results in increased abundance of Ozone] which results in decreased expression of GMFG mRNA (PMID 34911549)
- [Air Pollutants results in increased abundance of [Ozone co-treated with Soot]] which results in increased expression of GMNC mRNA (PMID 34911549)
- [Air Pollutants results in increased abundance of Ozone] which results in increased expression of GMNC mRNA (PMID 34911549)
- [Air Pollutants results in increased abundance of [Ozone co-treated with Soot]] which results in increased expression of GMNN mRNA (PMID 34911549)
- [Air Pollutants results in increased abundance of Ozone] which results in increased expression of GMNN mRNA (PMID 34911549)
- [Air Pollutants results in increased abundance of [Ozone co-treated with Soot]] which results in increased expression of GMPR mRNA (PMID 34911549)
- [Air Pollutants results in increased abundance of Ozone] which results in increased expression of GNA15 mRNA (PMID 34911549)
- [Air Pollutants results in increased abundance of [Ozone co-treated with Soot]] which results in decreased expression of GNAO1 mRNA (PMID 34911549)
- [Air Pollutants results in increased abundance of Ozone] which results in decreased expression of GNAS mRNA (PMID 27106289)
- [Air Pollutants results in increased abundance of [Ozone co-treated with Soot]] which results in decreased expression of GNG2 mRNA (PMID 34911549)
- [Air Pollutants results in increased abundance of Ozone] which results in decreased expression of GNG2 mRNA (PMID 34911549)
- [Air Pollutants results in increased abundance of [Ozone co-treated with Soot]] which results in increased expression of GNG5 mRNA (PMID 34911549)
- [Air Pollutants results in increased abundance of [Ozone co-treated with Soot]] which results in increased expression of GNL3 mRNA (PMID 34911549)
- [Air Pollutants results in increased abundance of [Ozone co-treated with Soot]] which results in decreased expression of GNMT mRNA (PMID 34911549)
- [Air Pollutants results in increased abundance of Ozone] which results in decreased expression of GNMT mRNA (PMID 34911549)
- [Air Pollutants results in increased abundance of [Ozone co-treated with Soot]] which results in increased expression of GNPTAB mRNA (PMID 34911549)
- [Air Pollutants results in increased abundance of Ozone] which results in increased expression of GNPTAB mRNA (PMID 34911549)
- [Air Pollutants results in increased abundance of Ozone] which results in increased expression of GOLIM4 mRNA (PMID 27106289)
- [Air Pollutants results in increased abundance of [Ozone co-treated with Soot]] which results in increased expression of GOLM1 mRNA (PMID 34911549)
- [Air Pollutants results in increased abundance of Ozone] which results in increased expression of GOLM1 mRNA (PMID 34911549)
- [Air Pollutants results in increased abundance of [Ozone co-treated with Soot]] which results in decreased expression of GOLM2 mRNA (PMID 34911549)
- [Air Pollutants results in increased abundance of [Ozone co-treated with Soot]] which results in increased expression of GOT1L1 mRNA (PMID 34911549)
- [Air Pollutants results in increased abundance of [Ozone co-treated with Soot]] which results in decreased expression of GP1BA mRNA (PMID 34911549)
- [Air Pollutants results in increased abundance of Ozone] which results in decreased expression of GP1BA mRNA (PMID 27106289)
- [Air Pollutants results in increased abundance of Ozone] which results in decreased expression of GP1BB mRNA (PMID 34911549)
- [Air Pollutants results in increased abundance of [Ozone co-treated with Soot]] which results in increased expression of GP2 mRNA (PMID 34911549)
- [Air Pollutants results in increased abundance of [Ozone co-treated with Soot]] which results in decreased expression of GP5 mRNA (PMID 34911549)
- [Air Pollutants results in increased abundance of Ozone] which results in decreased expression of GP5 mRNA (PMID 34911549)
- [Air Pollutants results in increased abundance of Ozone] which results in decreased expression of GP6 mRNA (PMID 27106289)
- [Air Pollutants results in increased abundance of [Ozone co-treated with Soot]] which results in decreased expression of GP9 mRNA (PMID 34911549)
- [Air Pollutants results in increased abundance of Ozone] which results in decreased expression of GP9 mRNA (PMID 34911549)
- [Air Pollutants results in increased abundance of [Ozone co-treated with Soot]] which results in increased expression of GPATCH2L mRNA (PMID 34911549)
- [Air Pollutants results in increased abundance of [Ozone co-treated with Soot]] which results in increased expression of GPATCH4 mRNA (PMID 34911549)
- [Air Pollutants results in increased abundance of [Ozone co-treated with Soot]] which results in increased expression of GPC1 mRNA (PMID 34911549)
- [Air Pollutants results in increased abundance of [Ozone co-treated with Soot]] which results in decreased expression of GPC3 mRNA (PMID 34911549)
- [Air Pollutants results in increased abundance of Ozone] which results in decreased expression of GPC3 mRNA (PMID 27106289)
- [Air Pollutants results in increased abundance of [Ozone co-treated with Soot]] which results in decreased expression of GPIHBP1 mRNA (PMID 34911549)
- [Air Pollutants results in increased abundance of Ozone] which results in decreased expression of GPIHBP1 mRNA (PMID 27106289, 34911549)
- [Air Pollutants results in increased abundance of Ozone] which results in decreased expression of GPM6A mRNA (PMID 27106289)
- [Air Pollutants results in increased abundance of [Ozone co-treated with Soot]] which results in decreased expression of GPM6B mRNA (PMID 34911549)
- [Air Pollutants results in increased abundance of [Ozone co-treated with Soot]] which results in increased expression of GPNMB mRNA (PMID 34911549)
- [Air Pollutants results in increased abundance of Ozone] which results in increased expression of GPNMB mRNA (PMID 34911549)
- [Air Pollutants results in increased abundance of Ozone] which results in decreased expression of GPR137C mRNA (PMID 27106289)
- [Air Pollutants results in increased abundance of [Ozone co-treated with Soot]] which results in decreased expression of GPR141 mRNA (PMID 34911549)
- [Air Pollutants results in increased abundance of [Ozone co-treated with Soot]] which results in decreased expression of GPR141B mRNA (PMID 34911549)
- [Air Pollutants results in increased abundance of Ozone] which results in decreased expression of GPR141B mRNA (PMID 34911549)
- [Air Pollutants results in increased abundance of [Ozone co-treated with Soot]] which results in decreased expression of GPR146 mRNA (PMID 34911549)
- [Air Pollutants results in increased abundance of Ozone] which results in decreased expression of GPR150 mRNA (PMID 27106289)
- [Air Pollutants results in increased abundance of [Ozone co-treated with Soot]] which results in increased expression of GPR160 mRNA (PMID 34911549)
- [Air Pollutants results in increased abundance of Ozone] which results in increased expression of GPR160 mRNA (PMID 34911549)
- [Air Pollutants results in increased abundance of [Ozone co-treated with Soot]] which results in decreased expression of GPR171 mRNA (PMID 34911549)
- [Air Pollutants results in increased abundance of Ozone] which results in decreased expression of GPR171 mRNA (PMID 34911549)
- [Air Pollutants results in increased abundance of [Ozone co-treated with Soot]] which results in decreased expression of GPR174 mRNA (PMID 34911549)
- [Air Pollutants results in increased abundance of Ozone] which results in decreased expression of GPR174 mRNA (PMID 34911549)
- [Air Pollutants results in increased abundance of Ozone] which results in increased expression of GPR176 mRNA (PMID 27106289)
- [Air Pollutants results in increased abundance of [Ozone co-treated with Soot]] which results in decreased expression of GPR18 mRNA (PMID 34911549)
- [Air Pollutants results in increased abundance of [Ozone co-treated with Soot]] which results in decreased expression of GPR183 mRNA (PMID 34911549)
- [Air Pollutants results in increased abundance of Ozone] which results in increased expression of GPR35 mRNA (PMID 27106289)
- [Air Pollutants results in increased abundance of [Ozone co-treated with Soot]] which results in decreased expression of GPR4 mRNA (PMID 34911549)
- [Air Pollutants results in increased abundance of Ozone] which results in increased expression of GPR63 mRNA (PMID 34911549)
- [Air Pollutants results in increased abundance of [Ozone co-treated with Soot]] which results in decreased expression of GPR65 mRNA (PMID 34911549)
- [Air Pollutants results in increased abundance of [Ozone co-treated with Soot]] which results in decreased expression of GPR68 mRNA (PMID 34911549)
- [Air Pollutants results in increased abundance of Ozone] which results in decreased expression of GPR75 mRNA (PMID 27106289)
- [Air Pollutants results in increased abundance of Ozone] which results in decreased expression of GPR82 mRNA (PMID 27106289)
- [Air Pollutants results in increased abundance of [Ozone co-treated with Soot]] which results in increased expression of GPR85 mRNA (PMID 34911549)
- [Air Pollutants results in increased abundance of [Ozone co-treated with Soot]] which results in decreased expression of GPRASP1 mRNA (PMID 34911549)
- [Air Pollutants results in increased abundance of Ozone] which results in decreased expression of GPRASP1 mRNA (PMID 27106289)
- [Air Pollutants results in increased abundance of Ozone] which results in decreased expression of GPRASP2 mRNA (PMID 27106289)
- [Air Pollutants results in increased abundance of [Ozone co-treated with Soot]] which results in increased expression of GPRC5C mRNA (PMID 34911549)
- [Air Pollutants results in increased abundance of [Ozone co-treated with Soot]] which results in decreased expression of GPRC6A mRNA (PMID 34911549)
- [Air Pollutants results in increased abundance of Ozone] which results in decreased expression of GPRC6A mRNA (PMID 34911549)
- [Air Pollutants results in increased abundance of [Ozone co-treated with Soot]] which results in decreased expression of GPRIN3 mRNA (PMID 34911549)
- [Air Pollutants results in increased abundance of [Ozone co-treated with Soot]] which results in decreased expression of GPSM1 mRNA (PMID 34911549)
- [Air Pollutants results in increased abundance of Ozone] which results in decreased expression of GPSM1 mRNA (PMID 34911549)
- [Air Pollutants results in increased abundance of Ozone] which results in decreased expression of GPSM3 mRNA (PMID 34911549)
- [Air Pollutants results in increased abundance of [Ozone co-treated with Soot]] which results in decreased expression of GPT mRNA (PMID 34911549)
- [alpha-Tocopherol co-treated with SB 239063] inhibits the reaction [Ovalbumin promotes the reaction [Ozone results in increased activity of GPX1 protein]] (PMID 29284473)
- Ovalbumin promotes the reaction [Ozone results in increased activity of GPX1 protein] (PMID 29284473)
- Ozone promotes the reaction [Ovalbumin results in increased activity of GPX1 protein] (PMID 25287866)
- NFE2L2 protein affects the reaction [Ozone results in increased expression of GPX2 mRNA] (PMID 23766849)
- [Air Pollutants results in increased abundance of [Ozone co-treated with Soot]] which results in decreased expression of GPX3 mRNA (PMID 34911549)
- [Air Pollutants results in increased abundance of Ozone] which results in decreased expression of GPX3 mRNA (PMID 34911549)
- [Air Pollutants results in increased abundance of [Ozone co-treated with Soot]] which results in increased expression of GPX4 mRNA (PMID 34911549)
- [Air Pollutants results in increased abundance of [Ozone co-treated with Soot]] which results in increased expression of GPX7 mRNA (PMID 34911549)
- [Air Pollutants results in increased abundance of [Ozone co-treated with Soot]] which results in decreased expression of GRAP mRNA (PMID 34911549)
- [Air Pollutants results in increased abundance of Ozone] which results in decreased expression of GRAP mRNA (PMID 27106289, 34911549)
- [Air Pollutants results in increased abundance of [Ozone co-treated with Soot]] which results in decreased expression of GRAP2 mRNA (PMID 34911549)
- [Air Pollutants results in increased abundance of Ozone] which results in decreased expression of GRAP2 mRNA (PMID 34911549)
- [Air Pollutants results in increased abundance of Ozone] which results in increased expression of GREB1L mRNA (PMID 34911549)
- [Air Pollutants results in increased abundance of [Ozone co-treated with Soot]] which results in increased expression of GREM1 mRNA (PMID 34911549)
- [Air Pollutants results in increased abundance of [Ozone co-treated with Soot]] which results in decreased expression of GRIA1 mRNA (PMID 34911549)
- [Air Pollutants results in increased abundance of Ozone] which results in decreased expression of GRIA1 mRNA (PMID 34911549)
- [Air Pollutants results in increased abundance of [Ozone co-treated with Soot]] which results in decreased expression of GRIA3 mRNA (PMID 34911549)
- [[Ozone results in increased oxidation of Particulate Matter] which results in increased chemical synthesis of Aerosols] which results in increased expression of GRIN1 mRNA (PMID 25361045)
- [[Ozone results in increased oxidation of Vehicle Emissions] which results in increased chemical synthesis of Aerosols] which results in increased expression of GRIN1 mRNA (PMID 25361045)
- [[Ozone results in increased oxidation of Particulate Matter] which results in increased chemical synthesis of Aerosols] which results in decreased expression of GRIN2A mRNA (PMID 25361045)
- [[Ozone results in increased oxidation of Vehicle Emissions] which results in increased chemical synthesis of Aerosols] which results in decreased expression of GRIN2A mRNA (PMID 25361045)
- [Air Pollutants results in increased abundance of [Ozone co-treated with Soot]] which results in increased expression of GRIN3A mRNA (PMID 34911549)
- [Air Pollutants results in increased abundance of [Ozone co-treated with Soot]] which results in increased expression of GRIP1 mRNA (PMID 34911549)
- [Air Pollutants results in increased abundance of [Ozone co-treated with Soot]] which results in decreased expression of GRK5 mRNA (PMID 34911549)
- [Air Pollutants results in increased abundance of Ozone] which results in decreased expression of GRTP1 mRNA (PMID 27106289)
- [Air Pollutants results in increased abundance of [Ozone co-treated with Soot]] which results in decreased expression of GSG1L mRNA (PMID 34911549)
- [Air Pollutants results in increased abundance of [Ozone co-treated with Soot]] which results in decreased expression of GSN mRNA (PMID 34911549)
- [Air Pollutants results in increased abundance of Ozone] which results in decreased expression of GSN mRNA (PMID 34911549)
- [Air Pollutants results in increased abundance of [Ozone co-treated with Soot]] which results in increased expression of GSR mRNA (PMID 34911549)
- [Air Pollutants results in increased abundance of [Ozone co-treated with Soot]] which results in increased expression of GSTA1 mRNA (PMID 34911549)
- [Air Pollutants results in increased abundance of Ozone] which results in increased expression of GSTA1 mRNA (PMID 34911549)
- [Air Pollutants results in increased abundance of [Ozone co-treated with Soot]] which results in increased expression of GSTA2 mRNA (PMID 34911549)
- [Air Pollutants results in increased abundance of Ozone] which results in increased expression of GSTA2 mRNA (PMID 23019345, 34911549)
- [Air Pollutants results in increased abundance of [Ozone co-treated with Soot]] which results in increased expression of GSTA3 mRNA (PMID 34911549)
- [Air Pollutants results in increased abundance of Ozone] which results in increased expression of GSTA3 mRNA (PMID 34911549)
- [Air Pollutants results in increased abundance of [Ozone co-treated with Soot]] which results in increased expression of GSTA4 mRNA (PMID 34911549)
- [Air Pollutants results in increased abundance of [Ozone co-treated with Soot]] which results in increased expression of GSTCD mRNA (PMID 34911549)
- [Air Pollutants results in increased abundance of Ozone] which results in increased expression of GSTCD mRNA (PMID 34911549)
- [Air Pollutants results in increased abundance of [Ozone co-treated with Soot]] which results in decreased expression of GSTM1 mRNA (PMID 34911549)
- [Air Pollutants results in increased abundance of Ozone] which results in decreased expression of GSTM1 mRNA (PMID 34911549)
- [Air Pollutants results in increased abundance of [Ozone co-treated with Soot]] which results in decreased expression of GSTM2 mRNA (PMID 34911549)
- [Air Pollutants results in increased abundance of Ozone] which results in decreased expression of GSTM2 mRNA (PMID 34911549)
- [Air Pollutants results in increased abundance of [Ozone co-treated with Soot]] which results in decreased expression of GSTM7 mRNA (PMID 34911549)
- [Air Pollutants results in increased abundance of [Ozone co-treated with Soot]] which results in increased expression of GSTO1 mRNA (PMID 34911549)
- [Air Pollutants results in increased abundance of Ozone] which results in increased expression of GSTO1 mRNA (PMID 34911549)
- [Air Pollutants results in increased abundance of Ozone] which results in decreased expression of GSTO2 mRNA (PMID 34911549)
- [Air Pollutants results in increased abundance of [Ozone co-treated with Soot]] which results in increased expression of GTF2F2 mRNA (PMID 34911549)
- [Air Pollutants results in increased abundance of [Ozone co-treated with Soot]] which results in increased expression of GTF2H5 mRNA (PMID 34911549)
- [Air Pollutants results in increased abundance of [Ozone co-treated with Soot]] which results in decreased expression of GTPBP2 mRNA (PMID 34911549)
- [Air Pollutants results in increased abundance of Ozone] which results in increased expression of GTSE1 mRNA (PMID 27106289)
- [Air Pollutants results in increased abundance of Ozone] which results in decreased expression of GTSF1 mRNA (PMID 27106289)
- [Air Pollutants results in increased abundance of [Ozone co-treated with Soot]] which results in decreased expression of GUCY1A1 mRNA (PMID 34911549)
- [Air Pollutants results in increased abundance of Ozone] which results in decreased expression of GUCY1A1 mRNA (PMID 34911549)
- [Air Pollutants results in increased abundance of [Ozone co-treated with Soot]] which results in decreased expression of GUCY1B1 mRNA (PMID 34911549)
- [Air Pollutants results in increased abundance of Ozone] which results in decreased expression of GUCY1B1 mRNA (PMID 34911549)
- [Air Pollutants results in increased abundance of Ozone] which results in decreased expression of GULO mRNA (PMID 27106289)
- [Air Pollutants results in increased abundance of [Ozone co-treated with Soot]] which results in decreased expression of GULP1 mRNA (PMID 34911549)
- [Air Pollutants results in increased abundance of Ozone] which results in decreased expression of GULP1 mRNA (PMID 27106289)
- [Air Pollutants results in increased abundance of Ozone] which results in increased expression of GUSB mRNA (PMID 34911549)
- [Air Pollutants results in increased abundance of [Ozone co-treated with Soot]] which results in decreased expression of GVIN1 mRNA (PMID 34911549)
- [Air Pollutants results in increased abundance of Ozone] which results in decreased expression of GVIN1 mRNA (PMID 34911549)
- [Air Pollutants results in increased abundance of [Ozone co-treated with Soot]] which results in decreased expression of GVIN-PS2 mRNA (PMID 34911549)
- [Air Pollutants results in increased abundance of [Ozone co-treated with Soot]] which results in decreased expression of GYPA mRNA (PMID 34911549)
- [Air Pollutants results in increased abundance of Ozone] which results in decreased expression of GYPC mRNA (PMID 34911549)
- [Air Pollutants results in increased abundance of [Ozone co-treated with Soot]] which results in decreased expression of GZMA mRNA (PMID 34911549)
- [Air Pollutants results in increased abundance of Ozone] which results in decreased expression of GZMA mRNA (PMID 24381131)
- [Air Pollutants results in increased abundance of [Ozone co-treated with Soot]] which results in decreased expression of GZMB mRNA (PMID 34911549)
- [Air Pollutants results in increased abundance of Ozone] which results in decreased expression of GZMB mRNA (PMID 34911549)
- [Air Pollutants results in increased abundance of [Ozone co-treated with Soot]] which results in increased expression of H1F10 mRNA (PMID 34911549)
- [Air Pollutants results in increased abundance of Ozone] which results in increased expression of H1F10 mRNA (PMID 34911549)
- [Air Pollutants results in increased abundance of [Ozone co-treated with Soot]] which results in increased expression of H1F3 mRNA (PMID 34911549)
- [Air Pollutants results in increased abundance of Ozone] which results in increased expression of H1F3 mRNA (PMID 34911549)
- [Air Pollutants results in increased abundance of [Ozone co-treated with Soot]] which results in decreased expression of H2-AA mRNA (PMID 34911549)
- [Air Pollutants results in increased abundance of Ozone] which results in decreased expression of H2-AA mRNA (PMID 34911549)
- [H2-AB1 gene mutant form co-treated with H2-AA gene mutant form co-treated with H2-EB1 gene mutant form co-treated with H2-EB2 gene mutant form co-treated with H2-EA gene mutant form] inhibits the reaction [Ozone results in increased expression of LTA mRNA] (PMID 20032013)
- [H2-AB1 gene mutant form co-treated with H2-AA gene mutant form co-treated with H2-EB1 gene mutant form co-treated with H2-EB2 gene mutant form co-treated with H2-EA gene mutant form] inhibits the reaction [Ozone results in increased expression of TNF mRNA] (PMID 20032013)
- [H2-AB1 gene mutant form co-treated with H2-AA gene mutant form co-treated with H2-EB1 gene mutant form co-treated with H2-EB2 gene mutant form co-treated with H2-EA gene mutant form] results in decreased susceptibility to Ozone (PMID 20032013)
- [Air Pollutants results in increased abundance of [Ozone co-treated with Soot]] which results in decreased expression of H2-AB1 mRNA (PMID 34911549)
- [Air Pollutants results in increased abundance of Ozone] which results in decreased expression of H2-AB1 mRNA (PMID 34911549)
- [Air Pollutants results in increased abundance of [Ozone co-treated with Soot]] which results in increased expression of H2AC24 mRNA (PMID 34911549)
- [Air Pollutants results in increased abundance of Ozone] which results in increased expression of H2AC24 mRNA (PMID 34911549)
- [Air Pollutants results in increased abundance of [Ozone co-treated with Soot]] which results in increased expression of H2AX mRNA (PMID 34911549)
- [Air Pollutants results in increased abundance of Ozone] which results in increased expression of H2AX mRNA (PMID 34911549)
- [Air Pollutants results in increased abundance of [Ozone co-treated with Soot]] which results in increased expression of H2AZ1 mRNA (PMID 34911549)
- [Air Pollutants results in increased abundance of Ozone] which results in increased expression of H2AZ1 mRNA (PMID 34911549)
